Organisms with evidence: Homo sapiens
Source: MetaCyc
The source copy stores no step order; order and directions below are inferred from shared metabolites.

Reactions in order:
1. S-adenosyl-L-methionine + an arsenite-[arsenite methyltransferase] + a reduced thioredoxin => S-adenosyl-L-homocysteine + a methylarsenite-[arsenite methyltransferase] + an oxidized thioredoxin + H+
   enzyme: arsenic methyltransferase, gene not recorded
   follows step 6
2. S-adenosyl-L-methionine + a methylarsenite-[arsenite methyltransferase] + a reduced thioredoxin => S-adenosyl-L-homocysteine + a dimethylarsenite-[arsenite methyltransferase] + an oxidized thioredoxin + H+
   enzyme: arsenic methyltransferase, gene not recorded
3. S-adenosyl-L-methionine + a dimethylarsenite-[arsenite methyltransferase] + a reduced thioredoxin => S-adenosyl-L-homocysteine + trimethylarsine + an [arsenite methyltransferase] + an oxidized thioredoxin + H+
   enzyme: arsenic methyltransferase, gene not recorded
4. a dimethylarsenite-[arsenite methyltransferase] + H2O => dimethylarsonite + an [arsenite methyltransferase]
   enzyme: arsenic methyltransferase, gene not recorded
   follows step 2
5. a methylarsenite-[arsenite methyltransferase] + 2 H2O => methylarsonite + an [arsenite methyltransferase]
   enzyme: arsenic methyltransferase, gene not recorded
   follows step 1
6. arsenic triglutathione + an [arsenite methyltransferase] => an arsenite-[arsenite methyltransferase] + 3 glutathione
   enzyme: arsenic methyltransferase, gene not recorded
   follows step 15, 3, 4
7. 2 methylarsonite + oxygen => 2 methylarsonate + 2 H+ (spontaneous)
   follows step 5, 8
8. 2 glutathione + methylarsonate + H+ => glutathione disulfide + methylarsonite + H2O (EC 1.20.4.2)
   enzyme: methylarsonate reductase, gene not recorded
   follows step 6, 10
9. methylarsonite + 2 glutathione => monomethylarsino-diglutathione + 2 H2O (spontaneous)
   follows step 6, 5, 10
10. S-adenosyl-L-methionine + monomethylarsino-diglutathione + H2O + a reduced thioredoxin => dimethylarsonite + S-adenosyl-L-homocysteine + 2 glutathione + an oxidized thioredoxin + H+ (EC 2.1.1.-)
   enzyme: methylarsonous acid methyltransferase, gene not recorded
11. arsenate [out] + Na+ [out] => arsenate + Na+
   enzyme: sodium-arsenate cotransport, gene not recorded
12. a purine ribonucleoside + arsenate <=> a purine base + ribose-1-arsenate (EC 2.4.2.1)
   enzyme: purine ribonucleoside:arsenate alpha-D-ribosyltransferase [Homo sapiens], encoded by PNP (P00491)
13. ribose-1-arsenate + dihydrolipoate + 2 H+ => D-ribofuranose + arsenous acid + (R)-lipoate (spontaneous)
14. arsenous acid [out] <=> arsenous acid
   enzyme: GLUT1 glucose transporter, gene not recorded
15. arsenous acid + 3 glutathione => arsenic triglutathione + 3 H2O (spontaneous)
   follows step 13, 6, 10
16. 2 dimethylarsonite + oxygen => 2 cacodylate + 2 H+ (EC 2.1.1.137; spontaneous)
   follows step 4, 10
17. dimethylarsonite + glutathione => dimethylarsino-glutathione + H2O (spontaneous)
   follows step 6, 4, 10

Genes (1): PNP

The pathway described above is: arsenic detoxification (mammals)

Identifier: PWY-4202
Pathway class: Arsenic Compound Detoxification
Expected taxonomic range: Mammalia
Key reactions: RXN-21028; 2.1.1.137-RXN; RXN-22330
